vitamin K
Type: small molecule
Organism: Homo sapiens
Identifier: CHEBI:28384

Curated causal relations that act on it:
1. Food intake (phenotype) up-regulates the quantity of vitamin K (small molecule) (indirect).
  Evidence (PMID 31226734): Vitamin K obtained from the diet is considered to reach the target tissues via lipid absorption and the transport system
2. VKORC1L1 (Vitamin K epoxide reductase complex subunit 1-like protein 1) up-regulates the quantity of vitamin K (small molecule) by chemical modification.
  Evidence (PMID 31226734; Homo sapiens): The epoxide form of vitamin K is reduced by epoxide reductase (vitamin K epoxide reductase complex 1; VKORC1 or vitamin K epoxide reductase complex 1-like 1; VKORC1L1) to a reduced form and then to the reduced hydroquinone form
3. vitamin K epoxide (small molecule) up-regulates the quantity of vitamin K (small molecule) as its precursor.
  Evidence (PMID 31226734; Homo sapiens): This series of oxidation-reduction reactions begins with conversion of vitamin K from a stable oxidized form (quinone form) to a hydroquinone form by vitamin K epoxide reductase (VKOR)
4. VKORC1 (Vitamin K epoxide reductase complex subunit 1) down-regulates the quantity of vitamin K (small molecule) by chemical modification.
  Evidence (PMID 31226734; Homo sapiens): This series of oxidation-reduction reactions begins with conversion of vitamin K from a stable oxidized form (quinone form) to a hydroquinone form by vitamin K epoxide reductase (VKOR)